Relations of Homo sapiens GYG2 in Comparative Toxicogenomics Database, through Pathway Commons
This database curates links between chemicals and genes. Its gene-to-gene pairs are inferred by rule, often only because both genes are linked to the same chemical, so the cited papers may not show a direct effect.

GYG2 has its expression controlled by INS [PMID 28628672]; NOG [PMID 27188386]; TGFB1 [PMID 30165855]; TP53 [PMID 15016801].
GYG2 is affected by 17beta-estradiol [PMID 30165855, 31614463]; 3-isobutyl-1-methyl-7H-xanthine [PMID 28628672]; 4,4'-sulfonyldiphenol [PMID 34186270]; 5-fluorouracil; Aflatoxin B2 alpha [PMID 30157460]; Bisphenol B [PMID 34186270]; CGP 52608 [PMID 28238834]; FR900359 [PMID 37730182]; N(alpha)-methyl-L-tryptophan [PMID 31054353]; S-(1,2-dichlorovinyl)-L-cysteine [PMID 35811015]; T-2 toxin [PMID 34581912]; Zinc deficiency [PMID 18356318]; acrylamide [PMID 32763439]; aflatoxin B1 [PMID 22100608]; all-trans-retinoic acid [PMID 21934132]; aristolochic acid A [PMID 33212167]; benzo[a]pyrene [PMID 27901495, 32234424]; benzo[e]pyrene [PMID 30157460]; bisphenol A [PMID 34186270]; copper(II) sulfate [PMID 19549813]; cyclosporin A [PMID 20106945, 25562108, 27989131]; cytarabine [PMID 21198554]; dexamethasone [PMID 25047013, 28628672]; dorsomorphin [PMID 27188386]; doxorubicin [PMID 29803840].
GYG2 is affected by indometacin [PMID 28628672]; lipopolysaccharide [PMID 35811015]; methapyrilene [PMID 30157460]; methylmercury chloride [PMID 27188386]; nickel atom [PMID 25583101]; paracetamol [PMID 22230336, 26690555, 29067470]; quercetin [PMID 21632981]; silicon dioxide [PMID 25895662]; tert-butyl hydroperoxide [PMID 15336504]; trichostatin A [PMID 26272509, 27188386]; urethane [PMID 28818685]; valproic acid [PMID 19101580, 25979313].
GYG2 is in a complex with RORA.